Cell cycle map: P21CIP module
Atlas of Cancer Signalling Network. Organism: Homo sapiens.

P21CIP module p21CIP1 is regulated in a similar fashion as for p27KIP1, except for its phosphorylation and degradation mediated by CycE1/CDK2. It also binds to CycD1/CDK4,6 and stabilizes the complex whereas it inhibits CycE1/CDK2 and CycA2/CDK2. p21CIP1 seems to inhibit CycB1/CDC2 as well (PMID:16775416).

Reactions and influences:
- cyclin D1:CDK4 [Cytosol] => cyclin D1:CDK4 [nucleus] (transport; catalysed by p27Kip1 [nucleus], p21Cip [nucleus]; All three Cip/Kip family members direct the accumulation of cylinD-CDK complexes in the nucleus.; PMID 10385618)
- p21Cip [nucleus] + cyclin D1:CDK4 [nucleus] => cyclin D1*/CDK4/CDKN1A (cyclin D1:CDK4:p21Cip) [nucleus] (association; PMID 12836612)
- p107*/E2F4/DP2 (p107:E2F4:DP2) [nucleus] => p107*/E2F4/DP2 (p107 {phosphorylated}:E2F4:DP2) [nucleus] (catalysed by cyclin D1*/CDK6/CDKN1B (cyclin D1:CDK6 {phosphorylated at Thr}:p27Kip1) [nucleus], cyclin D1*/CDK4/CDKN1B (cyclin D1:CDK4 {phosphorylated at Thr172}:p27Kip1) [nucleus], cyclin D1*/CDK4/CDKN1A (cyclin D1:CDK4:p21Cip) [nucleus], cyclin D1*/CDK6/CDKN1A (cyclin D1:CDK6:p21Cip) [nucleus]; PMID 12006580)
- p130:E2F4:HDAC1:DP2:SUV39H1:SIN3B [nucleus] => SUV39H1:DP2:HDAC1:E2F4:p130 {phosphorylated}:SIN3B [nucleus] (catalysed by cyclin E1:CDK2 {phosphorylated at Thr160} [nucleus], cyclin D1*/CDK6/CDKN1B (cyclin D1:CDK6 {phosphorylated at Thr}:p27Kip1) [nucleus], cyclin D1*/CDK4/CDKN1B (cyclin D1:CDK4 {phosphorylated at Thr172}:p27Kip1) [nucleus], cyclin D1*/CDK6/CDKN1A (cyclin D1:CDK6:p21Cip) [nucleus], cyclin D1*/CDK4/CDKN1A (cyclin D1:CDK4:p21Cip) [nucleus]; PMID 12006580)
- pRB*/E2F1/DP1*/SWI/SNF/HDAC1 (pRB {phosphorylated}:DP1:SWI/SNF:HDAC1:E2F1) [nucleus] => HDAC1 [nucleus] + pRB*/E2F1/DP1*/SWI/SNF (pRB {phosphorylated}:DP1:SWI/SNF:E2F1) [nucleus] (dissociation; catalysed by cyclin D1*/CDK4/CDKN1B (cyclin D1:CDK4 {phosphorylated at Thr172}:p27Kip1) [nucleus], cyclin D1*/CDK6/CDKN1B (cyclin D1:CDK6 {phosphorylated at Thr}:p27Kip1) [nucleus], cyclin D1*/CDK4/CDKN1A (cyclin D1:CDK4:p21Cip) [nucleus], cyclin D1*/CDK6/CDKN1A (cyclin D1:CDK6:p21Cip) [nucleus]; Phosphorylation of pRB dissociation of HDAC1 (during the G1 to S transition); PMID 9315635, 10778858, 11520855, 7736585, 9425340, 9190208)
- E2F6 [nucleus] => CDC2 gene [Cytosol] (uncertain step; PMID 12771133)
- cyclin E1:CDK2 {phosphorylated at Thr160} [nucleus] + p21Cip [nucleus] => cyclin E1*/CDK2/CDKN1A (CDK2 {phosphorylated at Thr160}:cyclin E1:p21Cip) [nucleus] (association; PMID 12836612)
- p21Cip [nucleus] => p21Cip {phosphorylated at T145} [nucleus] (catalysed by AKT1 [nucleus]; Phosphorylation at T145 is catalyzed by the protein serine/threonine kinase Akt Phosphorylation of p21 at Thr-145 by AKT-1 induce its cytoplasmic localization.; PMID 16775416, 15798220, 11231573)
- p21Cip {phosphorylated at T145} [nucleus] => p21Cip {phosphorylated at T145} [nucleus] (transport; Relocalization of p21 from the nucleus to the cytosol; PMID 16775416, 9632134)
- p21Cip [nucleus] + PCNA [nucleus] => PCNA/CDKN1A (PCNA:p21Cip) [nucleus] (association; Inhibition of PCNA by p21.; PMID 12814430)
- cyclin B1*/CDC2 (cyclin B1:CDC2 {phosphorylated at Thr161}) [nucleus] + p21Cip {phosphorylated at Thr57} [nucleus] => cyclin B1*/CDC2/CDKN1A (cyclin B1:CDC2 {phosphorylated at Thr161}:p21Cip) [nucleus] (association; PMID 15798220)
- CDK6/cyclin D1 (CDK6:cyclin D1) [Cytosol] => CDK6/cyclin D1 (CDK6:cyclin D1) [nucleus] (transport; catalysed by p27Kip1 [nucleus], p21Cip [nucleus]; All three Cip/Kip family members direct the accumulation of cylinD-CDK complexes in the nucleus.; PMID 10385618)
- p21Cip [nucleus] + CDK6/cyclin D1 (CDK6:cyclin D1) [nucleus] => cyclin D1*/CDK6/CDKN1A (cyclin D1:CDK6:p21Cip) [nucleus] (association; PMID 16775416)
- CDK2:cyclin A2 [nucleus] + p21Cip [nucleus] => cyclin A2*/CDK2/CDKN1A (cyclin A2:p21Cip:CDK2 {phosphorylated at Thr160}) [nucleus] (association; PMID 12836612)
- p21Cip [nucleus] => p21Cip {phosphorylated at Thr57} [nucleus] (catalysed by CDK2:cyclin A2 [nucleus]; PMID 15798220)

Genes: RBL1, E2F4, TFDP2, CDK2, CCNA1, CCNA2, CCNE1, CCNE2, CCND1, CCND2, CCND3, CDK6, RBL2, HDAC1, SUV39H1, CDK4, SIN3B, CDKN1B, RB1, TFDP1, ARID1A, E2F1, CCNB1, CCNB2, CCNB3, PCNA, CDK1, CDKN1A, E2F6, AKT1